Antagonism, Thyroid Receptor leads to Hippocampal gene expression, Altered
Key event relationship 1947, AOP-Wiki
Upstream event: Antagonism, Thyroid Receptor
Downstream event: Hippocampal gene expression, Altered

Taxa (evidence): human, mouse

Part of:
- Thyroid Receptor Antagonism and Subsequent Adverse Neurodevelopmental Outcomes in Mammals (AOP 300)